Type: peptide

Targets:
1. Y1 receptor [NPY1R] (agonist, full agonist; pIC50 6.0; human; PMID 12069595)
2. Y2 receptor [NPY2R] (agonist, full agonist; pIC50 6.1; human; PMID 12069595)
3. Y4 receptor [NPY4R] (agonist, full agonist; pIC50 6.0; human; PMID 12069595)
4. Y5 receptor [NPY5R] (agonist, full agonist, selective; pIC50 8.2; human; PMID 12069595)
5. Y5 receptor [Npy5r] (agonist, full agonist; pIC50 8.2; rat; PMID 12069595)

Ligand: [Ala31,Aib32]NPY (pig)